Complex: DPM1-DPM2-DPM3 complex
Species: Homo sapiens
Database: CORUM
Description: The results indicate that DPM2 stabilizes DPM3 and DPM3 stabilizes DPM1.
Synonyms: Dolichol-phosphate mannose (DPM) synthase
Functions: endoplasmic reticulum; protein glycosylation; protein galactosylation
Cell line: in vitro
Purification: affinity chromatography technology
Reference: PMID 10835346

Subunits (3):
- DPM1 (dolichyl-phosphate mannosyltransferase subunit 1, catalytic): Dolichol-phosphate mannosyltransferase subunit 1
- DPM2 (dolichyl-phosphate mannosyltransferase subunit 2, regulatory): Dolichol phosphate-mannose biosynthesis regulatory protein
- DPM3 (dolichyl-phosphate mannosyltransferase subunit 3, regulatory): Dolichol-phosphate mannosyltransferase subunit 3
